Pathway figure: Stable Isotope Dilution Analysis (SIDA) to Determine Metabolites of Furan and 2-Methylfuran in Human Urine Samples: A Pilot Study
Paper: Stable Isotope Dilution Analysis (SIDA) to Determine Metabolites of Furan and 2-Methylfuran in Human Urine Samples: A Pilot Study. Jonathan Isaak Kremer, et al. Metabolites. 2023 Sep;13(9):1011. PMC10535680, F1

Caption: Metabolic pathway and formation of the investigated renal furan metabolites [,,].
